malic acid
Danio rerio, Comparative Toxicogenomics Database, MeSH C030298

Effects on cell and tissue processes:
- [[Cadmium co-treated with [Polypropylenes results in increased abundance of Microplastics]] affects metabolic process] which results in decreased abundance of malic acid, in Intestines (PMID 39288879)
- [[Cadmium co-treated with [Polyvinyl Chloride results in increased abundance of Microplastics]] affects metabolic process] which results in decreased abundance of malic acid, in Intestines (PMID 39288879)
- [[Polypropylenes results in increased abundance of Microplastics] which affects metabolic process] which results in decreased abundance of malic acid, in Intestines (PMID 39288879)
